Relations of Homo sapiens MRE11 in PhosphoSitePlus, through Pathway Commons

MRE11 has its phosphorylation controlled by ATM [PMID 10608806, 17525332, 18077418, 19709933, 20363803, 22424773 and 8 more]; CSNK2A1 [PMID 15302935, 15845385, 16083285, 18452278, 18491316, 18669648 and 38 more]; PLK1 [PMID 15302935, 15845385, 16083285, 18452278, 18491316, 18669648 and 38 more]; RPS6KB1 [PMID 18212344, 28967905].
MRE11 has its state changed by ATM [PMID 10608806, 16391231, 17525332, 18077418, 19709933, 20363803 and 9 more].